Rex2013 - Genome scale metabolic model of D.shibae (iDsh827) (BioModels MODEL1308180000): Reactions with no subsystem (part 4 of 8)
Organism: Dinoroseobacter shibae
1422 reactions.

reaction | equation | compartment | EC | gene rule | PMID
R1197: nylon-6 oligomer degradation-2.6.1.--R562-RXN | 2-oxoglutarate + 6-aminohexanoate → 6-oxohexanoate + L-glutamate | cytosol | - | - | -
R1263: proline_metabolism-2.7.2.11-GLUTKIN-RXN | ATP + L-glutamate → ADP + L-glutamate-5-phosphate | cytosol | - | - | -
R1259: proline_metabolism-1.2.1.41-GLUTSEMIALDEHYDROG-RXN | L-glutamate_gamma-semialdehyde + NADP+ + phosphate ⇌ L-glutamate-5-phosphate + NADPH + H+ | cytosol | - | - | -
R1353: serine_metabolism-2.6.1.52-PSERTRANSAM-RXN | 2-oxoglutarate + 3-phospho-L-serine ⇌ 3-phospho-hydroxypyruvate + L-glutamate | cytosol | - | - | -
R1426: tyrosine_metabolism-2.6.1.57-TYRAMINOTRANS-RXN | 2-oxoglutarate + L-tyrosine ⇌ L-glutamate + 4-hydroxyphenylpyruvate | cytosol | - | - | -
R1481: vitamin B6 metabolism-2.6.1.52-PSERTRANSAMPYR-RXN | 2-oxo-3-hydroxy-4-phosphobutanoate + L-glutamate ⇌ 2-oxoglutarate + 4-phospho-hydroxy-L-threonine | cytosol | - | - | -
R1478: vitamin B6 metabolism-1.1.1.262-1.1.1.262-RXN | 4-phospho-hydroxy-L-threonine + NAD+ → (2S)-2-amino-3-oxo-4-phosphonooxybutanoate + NADH + 2 H+ | cytosol | - | - | -
R1484: vitamin B6 metabolism-RXN-8447-spontaneous | (2S)-2-amino-3-oxo-4-phosphonooxybutanoate + 2 H+ → 3-amino-1-hydroxyacetone-1-phosphate + CO2 | cytosol | - | - | -
R1482: vitamin B6 metabolism-2.6.99.2-PDXJ-RXN | 3-amino-1-hydroxyacetone-1-phosphate + 1-deoxy-D-xylulose_5-phosphate → phosphate + H+ + pyridoxine-5'-phosphate + 2 H2O | cytosol | - | - | -
R1480: vitamin B6 metabolism-1.4.3.5-PNPOXI-RXN | oxygen + pyridoxine-5'-phosphate → hydrogen_peroxide + pyridoxal_5'-phosphate | cytosol | - | - | -
R667: -no_pathway-4.3.3.6-RXN-12590 | ammonia + D-glyceraldehyde-3-phosphate + D-ribose-5-phosphate ⇌ phosphate + pyridoxal_5'-phosphate + 4 H2O | cytosol | - | - | -
R1352: serine_metabolism-1.1.1.95-PGLYCDEHYDROG-RXN | 3-phospho-D-glycerate + NAD+ ⇌ 3-phospho-hydroxypyruvate + NADH + H+ | cytosol | - | - | -
R533: -no_pathway-3.1.1.29-RXN-12460 | H2O + |Charged-ASN-tRNAs| → L-asparagine + 2 H+ + |ASN-tRNAs| | cytosol | - | - | -
R692: -no_pathway-6.1.1.--RXN490-3616 | ATP + L-aspartate + |ASN-tRNAs| → AMP + diphosphate + |L-aspartyl-tRNAAsn| | cytosol | - | - | -
R843: NAD_metabolism-6.3.5.1-NAD-SYNTH-GLN-RXN | H+ + ATP + nicotinate adenine dinucleotide + L-glutamine + H2O → AMP + L-glutamate + NAD+ + diphosphate | cytosol | - | - | -
R909: arginine_metabolism-6.3.5.5-CARBPSYN-RXN | 2 ATP + L-glutamine + bicarbonate + H2O → 2 ADP + carbamoyl-phosphate + L-glutamate + phosphate + 2 H+ | cytosol | - | - | -
R1314: pyrimidine_metabolism-2.1.3.2-ASPCARBTRANS-RXN | carbamoyl-phosphate + L-aspartate ⇌ N-carbamoyl-L-aspartate + phosphate + H+ | cytosol | - | - | -
R1332: pyrimidine_metabolism-3.5.2.3-DIHYDROOROT-RXN | (S)-dihydroorotate + H2O ⇌ N-carbamoyl-L-aspartate + H+ | cytosol | - | - | -
R1434: urea_cycle-2.1.3.3-ORNCARBAMTRANSFER-RXN | carbamoyl-phosphate + L-ornithine ⇌ L-citrulline + phosphate + H+ | cytosol | - | - | -
R907: arginine_metabolism-3.5.3.6-ARGININE-DEIMINASE-RXN | L-arginine + H2O ⇌ ammonia + L-citrulline + H+ | cytosol | - | - | -
R1437: urea_cycle-6.3.4.5-ARGSUCCINSYN-RXN | ATP + L-aspartate + L-citrulline → AMP + L-arginino-succinate + diphosphate + H+ | cytosol | - | - | -
R132: -multiple_pathways-4.3.2.1-ARGSUCCINLYA-RXN | L-arginino-succinate ⇌ L-arginine + fumarate | cytosol | - | - | -
R125: -multiple_pathways-3.5.3.1-ARGINASE-RXN | L-arginine + H2O → L-ornithine + urea | cytosol | - | - | -
R1253: polyamine_pathway-4.1.1.17-ORNDECARBOX-RXN | L-ornithine + H+ → CO2 + putrescine | cytosol | - | - | -
R493: -no_pathway-2.5.1.44-2.5.1.44-RXN | 2 putrescine ⇌ ammonia + sym-homospermidine + H+ | cytosol | - | - | -
R1252: polyamine_pathway-3.5.3.11-AGMATIN-RXN | agmatine + H2O ⇌ putrescine + urea | cytosol | - | - | -
R86: -boundary-urea_trans | urea_ex ⇌ urea | cytosol | - | - | -
R1436: urea_cycle-3.5.1.5-UREASE-RXN | urea + H2O → 2 ammonia + CO2 | cytosol | - | - | -
R1376: tRNA charging pathway-6.1.1.19-ARGININE--TRNA-LIGASE-RXN | L-arginine + ATP + H+ + |ARG-tRNAs| → AMP + diphosphate + |Charged-ARG-tRNAs| | cytosol | - | - | -
R453: -no_pathway-2.3.2.8-ARGINYLTRANSFERASE-RXN | |Charged-ARG-tRNAs| + |General-Protein-Substrates| ⇌ |ARG-tRNAs| + |Protein-L-Arginines| | cytosol | - | - | -
R956: citric acid cycle-1.3.99.1-SUCC-FUM-OXRED-RXN | succinate + FAD ⇌ fumarate + FADH2 | cytosol | - | - | -
R962: citric acid cycle-4.2.1.2-FUMHYDR-RXN | (S)-malate ⇌ fumarate + H2O | cytosol | - | - | -
R1301: purine_metabolism-4.3.2.2-AICARSYN-RXN | 5'-phosphoribosyl-4-(N-succinocarboxamide)-5-aminoimidazole ⇌ aminoimidazole carboxamide ribonucleotide + fumarate | cytosol | - | - | -
R1302: purine_metabolism-4.3.2.2-AMPSYN-RXN | adenylo-succinate ⇌ AMP + fumarate | cytosol | - | - | -
R1435: urea_cycle-2.7.2.2-CARBAMATE-KINASE-RXN | ammonia + ATP + CO2 ⇌ ADP + carbamoyl-phosphate + H+ | cytosol | - | - | -
R1107: histidine_metabolism-2.4.2.--GLUTAMIDOTRANS-RXN | L-glutamine + phosphoribulosylformimino-AICAR-P → aminoimidazole carboxamide ribonucleotide + D-erythro-imidazole-glycerol-phosphate + L-glutamate + H+ | cytosol | - | - | -
R1116: histidine_metabolism-4.2.1.19-IMIDPHOSDEHYD-RXN | D-erythro-imidazole-glycerol-phosphate → imidazole_acetol-phosphate + H2O | cytosol | - | - | -
R1309: purine_metabolism-6.3.5.2-GMP-SYN-GLUT-RXN | ATP + L-glutamine + H2O + XMP → AMP + L-glutamate + GMP + diphosphate + 2 H+ | cytosol | - | - | -
R1290: purine_metabolism-2.7.4.8-GUANYL-KIN-RXN | ATP + GMP → ADP + GDP | cytosol | - | - | -
R1292: purine_metabolism-3.1.3.5-RXN-7609 | GMP + H2O → guanosine + phosphate | cytosol | - | - | -
R557: -no_pathway-3.2.2.1-RXN0-366 | guanosine + H2O → guanine + alpha-D-ribofuranose | cytosol | - | - | -
R1298: purine_metabolism-3.5.4.3-GUANINE-DEAMINASE-RXN | guanine + H2O → ammonia + xanthine | cytosol | - | - | -
R1343: ribose_degradation-2.7.1.15-RIBOKIN-RXN | ATP + alpha-D-ribofuranose → ADP + H+ + D-ribose-5-phosphate | cytosol | - | - | -
R364: -no_pathway-2.2.1.1-RXN-9583 | 3-amino-3-deoxy-D-fructose_6-phosphate + D-ribose-5-phosphate → 1-deoxy-1-imino-D-erythrose_4-phosphate + D-sedoheptulose-7-phosphate | cytosol | - | - | -
R1211: pentose phosphate pathway-2.2.1.2-TRANSALDOL-RXN | D-sedoheptulose-7-phosphate + D-glyceraldehyde-3-phosphate ⇌ D-erythrose-4-phosphate + D-fructose-6-phosphate | cytosol | - | - | -
R946: chorismate_metabolism-2.5.1.54-DAHPSYN-RXN | D-erythrose-4-phosphate + phosphoenolpyruvate + H2O → 3-deoxy-D-arabino-heptulosonate-7-phosphate + phosphate | cytosol | - | - | -
R949: chorismate_metabolism-4.2.3.4-3-DEHYDROQUINATE-SYNTHASE-RXN | 3-deoxy-D-arabino-heptulosonate-7-phosphate → 3-dehydroquinate + phosphate | cytosol | - | - | -
R948: chorismate_metabolism-4.2.1.10-3-DEHYDROQUINATE-DEHYDRATASE-RXN | 3-dehydroquinate ⇌ 3-dehydroshikimate + H2O | cytosol | - | - | -
R944: chorismate_metabolism-1.1.1.25-SHIKIMATE-5-DEHYDROGENASE-RXN | NADP+ + shikimate ⇌ 3-dehydroshikimate + NADPH + H+ | cytosol | - | - | -
R1312: pyridoxal 5'-phosphate biosynthesis-1.2.1.72-ERYTH4PDEHYDROG-RXN | D-erythrose-4-phosphate + NAD+ + H2O → erythronate-4-phosphate + NADH + 2 H+ | cytosol | - | - | -
R1311: pyridoxal 5'-phosphate biosynthesis-1.1.1.290-ERYTHRON4PDEHYDROG-RXN | erythronate-4-phosphate + NAD+ → 2-oxo-3-hydroxy-4-phosphobutanoate + NADH + H+ | cytosol | - | - | -
R1010: degradation of hexoses-5.3.1.8-MANNPISOM-RXN | D-mannose_6-phosphate ⇌ D-fructose-6-phosphate | cytosol | - | - | -
R1088: glycolysis-2.7.1.11-6PFRUCTPHOS-RXN | ATP + D-fructose-6-phosphate → ADP + fructose-1,6-bisphosphate + H+ | cytosol | - | - | - Closed in the default model.
R123: -multiple_pathways-3.1.3.11-F16BDEPHOS-RXN | fructose-1,6-bisphosphate + H2O → D-fructose-6-phosphate + phosphate | cytosol | - | - | -
R1090: glycolysis-5.3.1.9-PGLUCISOM-RXN | beta-D-glucose-6-phosphate ⇌ D-fructose-6-phosphate | cytosol | - | - | -
R1344: ribose_degradation-RXN0-5305-spontaneous | beta-D-ribofuranose ⇌ alpha-D-ribofuranose | cytosol | - | - | -
R1465: vitamin B12 metabolism-2.7.8.26-COBALAMINSYN-RXN | adenosylcobinamide-GDP + alpha-ribazole ⇌ coenzyme_B12 + GMP + H+ | cytosol | - | - | -
R1338: pyrimidine_metabolism-6.3.4.2-CTPSYN-RXN | ATP + L-glutamine + UTP + H2O → ADP + CTP + L-glutamate + phosphate + 2 H+ | cytosol | - | - | -
R1129: isoprenid_biosynthesis-2.7.7.60-2.7.7.60-RXN | 2-C-methyl-D-erythritol-4-phosphate + CTP + H+ → 4-(cytidine_5'-diphospho)-2-C-methyl-D-erythritol + diphosphate | cytosol | - | - | -
R1128: isoprenid_biosynthesis-2.7.1.148-2.7.1.148-RXN | 4-(cytidine_5'-diphospho)-2-C-methyl-D-erythritol + ATP → 2-phospho-4-(cytidine_5'-diphospho)-2-C-methyl-D-erythritol + ADP + H+ | cytosol | - | - | -
R1130: isoprenid_biosynthesis-4.6.1.12-RXN0-302 | 2-phospho-4-(cytidine_5'-diphospho)-2-C-methyl-D-erythritol → 2-C-methyl-D-erythritol-2,4-cyclodiphosphate + CMP | cytosol | - | - | -
R1181: methylerythritol phosphate pathway-1.17.7.1-RXN0-882 | 3 H+ + 1-hydroxy-2-methyl-2-(E)-butenyl_4-diphosphate + H2O + 2 |Oxidized-flavodoxins| ⇌ 2-C-methyl-D-erythritol-2,4-cyclodiphosphate + 2 |Reduced-flavodoxins| | cytosol | - | - | -
R269: -no_pathway-1.18.1.2-FLAVONADPREDUCT-RXN | NADP+ + |Reduced-flavodoxins| ⇌ NADPH + H+ + |Oxidized-flavodoxins| | cytosol | - | - | -
R1242: phospholipid biosynthesis I-2.7.7.41-RXN0-5515 | CTP + H+ + 1,2-di-cis-vaccenoyl-3-phosphate ⇌ diphosphate + CDP-1,2-di-cis-vaccenoyl-3-phosphate | cytosol | - | - | -
R1243: phospholipid biosynthesis I-2.7.8.5-PHOSPHAGLYPSYN-RXN | CDP-1,2-di-cis-vaccenoyl-3-phosphate + sn-glycerol-3-phosphate → H+ + CMP + L-1-phosphatidylglycerol-phosphate | cytosol | - | - | -
R1244: phospholipid biosynthesis I-3.1.3.27-PGPPHOSPHA-RXN | L-1-phosphatidylglycerol-phosphate + H2O → phosphate + phosphatidylglycerol | cytosol | - | - | -
R1339: pyrimidine ribonucleotides interconversion-3.6.1.15-RXN-12195 | CTP + H2O → CDP + phosphate + H+ | cytosol | - | - | -
R1470: vitamin B12 metabolism-6.3.5.10-R345-RXN | 4 ATP + adenosyl-cobyrinate_a,c-diamide + 4 L-glutamine + 4 H2O → 4 ADP + adenosyl-cobyrate + 4 L-glutamate + 4 phosphate + 4 H+ | cytosol | - | - | -
R717: -no_pathway-6.3.1.10-6.3.1.10-RXN | 1-amino-propan-2-ol + ATP + adenosyl-cobyrate → adenosylcobinamide + ADP + phosphate + H+ | cytosol | - | - | -
R1469: vitamin B12 metabolism-6.3.1.10-RXN-6261 | ATP + adenosyl-cobyrate + (R)-1-amino-2-propanol_O-2-phosphate → adenosyl-cobinamide_phosphate + ADP + phosphate + H+ | cytosol | - | - | -
R1463: vitamin B12 metabolism-2.7.7.62-COBINPGUANYLYLTRANS-RXN | adenosyl-cobinamide_phosphate + GTP + H+ ⇌ adenosylcobinamide-GDP + diphosphate | cytosol | - | - | -
R1471: vitamin B12 metabolism-6.3.5.9-R341-RXN | 2 ATP + hydrogenobyrinate + 2 L-glutamine + 2 H2O → 2 ADP + hydrogenobyrinate_a,c-diamide + 2 L-glutamate + 2 phosphate + 2 H+ | cytosol | - | - | -
R1472: vitamin B12 metabolism-6.6.1.2-R342-RXN | ATP + Co2+ + hydrogenobyrinate_a,c-diamide + H2O → ADP + cob(II)yrinate_a,c-diamide + phosphate + 3 H+ | cytosol | - | - | -
R1087: glycolysis-1.2.1.12-GAPOXNPHOSPHN-RXN | D-glyceraldehyde-3-phosphate + NAD+ + phosphate ⇌ 1,3-bisphospho-D-glycerate + NADH + H+ | cytosol | - | - | -
R120: -multiple_pathways-2.7.2.3-PHOSGLYPHOS-RXN | ATP + 3-phospho-D-glycerate ⇌ ADP + 1,3-bisphospho-D-glycerate | cytosol | - | - | -
R792: CMP-KDO_biosynthesis-5.3.1.13-DARAB5PISOM-RXN | D-arabinose_5-phosphate ⇌ D-ribulose-5-phosphate | cytosol | - | - | -
R1048: flavin_biosynthesis-4.1.99.12-DIOHBUTANONEPSYN-RXN | D-ribulose-5-phosphate → 1-deoxy-L-glycero-tetrulose_4-phosphate + formate + H+ | cytosol | - | - | -
R1042: flavin_biosynthesis-2.5.1.78-LUMAZINESYN-RXN | 5-amino-6-(D-ribitylamino)uracil + 1-deoxy-L-glycero-tetrulose_4-phosphate → 6,7-dimethyl-8-(1-D-ribityl)lumazine + phosphate + H+ + 2 H2O | cytosol | - | - | -
R1043: flavin_biosynthesis-2.5.1.9-RIBOFLAVIN-SYN-RXN | 2 6,7-dimethyl-8-(1-D-ribityl)lumazine + H+ → 5-amino-6-(D-ribitylamino)uracil + riboflavin | cytosol | - | - | -
R1044: flavin_biosynthesis-2.7.1.26-RIBOFLAVINKIN-RXN | ATP + riboflavin → ADP + FMN + H+ | cytosol | - | - | -
R1283: purine_metabolism-2.4.2.7-ADENPRIBOSYLTRAN-RXN | AMP + diphosphate ⇌ adenine + 5-phospho-alpha-D-ribose_1-diphosphate | cytosol | - | - | -
R1285: purine_metabolism-2.4.2.8-HYPOXANPRIBOSYLTRAN-RXN | IMP + diphosphate ⇌ hypoxanthine + 5-phospho-alpha-D-ribose_1-diphosphate | cytosol | - | - | -
R1272: purine_metabolism-1.17.1.4-RXN-7682 | hypoxanthine + NAD+ + H2O → NADH + H+ + xanthine | cytosol | - | - | -
R1315: pyrimidine_metabolism-2.4.2.10-OROPRIBTRANS-RXN | orotidine-5'-phosphate + diphosphate ⇌ orotate + 5-phospho-alpha-D-ribose_1-diphosphate | cytosol | - | - | -
R1297: purine_metabolism-3.5.4.2-ADENINE-DEAMINASE-RXN | adenine + H2O → ammonia + hypoxanthine | cytosol | - | - | -
R1199: octane_oxidation-6.2.1.3-R223-RXN | ATP + coenzyme_A + octanoate → AMP + octanoyl-CoA + diphosphate | cytosol | - | - | -
R1229: phenylacetat degradation (aerobic)-6.2.1.30-PHENYLACETATE--COA-LIGASE-RXN | ATP + coenzyme_A + phenylacetate → AMP + phenylacetyl-CoA + diphosphate | cytosol | - | - | -
R1230: phenylacetate degradation I-1.14.13.--RXN0-2042 | phenylacetyl-CoA + NADPH + oxygen + H+ → 2-(1,2-epoxy-1,2-dihydrophenyl)acetyl-CoA + NADP+ + H2O | cytosol | - | - | -
R1231: phenylacetate degradation I-2.3.1.16-RXN0-6512 | coenzyme_A + 3-oxo-5,6-dehydrosuberyl-CoA → acetyl-CoA + 2,3-dehydroadipyl-CoA | cytosol | - | - | -
R1135: leucine_metabolism-2.3.3.13-2-ISOPROPYLMALATESYN-RXN | 2-oxoisovalerate + acetyl-CoA + H2O → (2S)-2-isopropylmalate + coenzyme_A + H+ | cytosol | - | - | -
R1139: leucine_metabolism-4.2.1.33-3-ISOPROPYLMALISOM-RXN | (2S)-2-isopropylmalate → 2-isopropylmaleate + H2O | cytosol | - | - | -
R1140: leucine_metabolism-4.2.1.33-RXN-8991 | (2R,3S)-3-isopropylmalate ⇌ 2-isopropylmaleate + H2O | cytosol | - | - | -
R1402: threonine_metabolism-2.3.1.--KETOBUTFORMLY-RXN | 2-oxobutanoate + coenzyme_A → formate + propanoyl-CoA | cytosol | - | - | -
R1443: valine degradation I-1.2.1.27-RXN-11213 | (S)-methylmalonate-semialdehyde + coenzyme_A + NAD+ + H2O → bicarbonate + NADH + propanoyl-CoA + H+ | cytosol | - | - | -
R985: cyanate_degradation-4.2.1.1-RXN0-5224 | bicarbonate + H+ ⇌ CO2 + H2O | cytosol | - | - | -
R1141: leucine_metabolism-6.4.1.4-METHYLCROTONYL-COA-CARBOXYLASE-RXN | 3-methylcrotonyl-CoA + ATP + bicarbonate → ADP + phosphate + H+ + 3-methylglutaconyl-CoA | cytosol | - | - | -
R1138: leucine_metabolism-4.2.1.18-METHYLGLUTACONYL-COA-HYDRATASE-RXN | (S)-3-hydroxy-3-methylglutaryl-CoA ⇌ 3-methylglutaconyl-CoA + H2O | cytosol | - | - | -
R1232: phenylacetate degradation I-4.2.1.17-RXN0-6513 | 3-hydroxyadipyl-CoA ⇌ 2,3-dehydroadipyl-CoA + H2O | cytosol | - | - | -
R1306: purine_metabolism-6.3.4.13-GLYRIBONUCSYN-RXN | 5-phospho-beta-D-ribosyl-amine + ATP + glycine → 5-phospho-ribosyl-glycineamide + ADP + phosphate + H+ | cytosol | - | - | -
R1373: tRNA charging pathway-6.1.1.14-GLYCINE--TRNA-LIGASE-RXN | ATP + glycine + H+ + |GLY-tRNAs| → AMP + diphosphate + |Charged-GLY-tRNAs| | cytosol | - | - | -
R1081: glycine_metabolism-2.6.1.45-SERINE-GLYOXYLATE-AMINOTRANSFERASE-RXN | glyoxylate + L-serine → glycine + hydroxypyruvate | cytosol | - | - | -
R1086: glycolate and glyoxylate degradation-1.1.1.26-GLYCOLATE-REDUCTASE-RXN | glycolate + NAD+ ⇌ glyoxylate + NADH + H+ | cytosol | - | - | -
R1155: lysine_metabolism-3.5.1.18-SUCCDIAMINOPIMDESUCC-RXN | N-succinyl-L,L-2,6-diaminopimelate + H2O ⇌ L,L-diaminopimelate + succinate | cytosol | - | - | -
R1158: lysine_metabolism-5.1.1.7-DIAMINOPIMEPIM-RXN | L,L-diaminopimelate ⇌ meso-diaminopimelate | cytosol | - | - | -
R1156: lysine_metabolism-4.1.1.20-DIAMINOPIMDECARB-RXN | meso-diaminopimelate + H+ → CO2 + L-lysine | cytosol | - | - | -
R1383: tRNA charging pathway-6.1.1.6-LYSINE--TRNA-LIGASE-RXN | ATP + L-lysine + H+ + |LYS-tRNAs| → AMP + diphosphate + |Charged-LYS-tRNAs| | cytosol | - | - | -
R628: -no_pathway-4.1.2.25-RXN-10857 | 7,8-dihydromonapterin ⇌ 6-hydroxymethyl-7,8-dihydropterin + glycolaldehyde | cytosol | - | - | -
R1389: tetrahydrofolate_metabolism-2.7.6.3-H2PTERIDINEPYROPHOSPHOKIN-RXN | 6-hydroxymethyl-7,8-dihydropterin + ATP → AMP + 6-hydroxymethyl-dihydropterin_diphosphate + H+ | cytosol | - | - | -
R1078: glycine_metabolism-1.1.3.15-RXN-969 | glycolate + oxygen → glyoxylate + hydrogen_peroxide | cytosol | - | - | -
R1055: formaldehyde_oxidation-RXN-2961-spontaneous | S-hydroxymethylglutathione ⇌ formaldehyde + glutathione | cytosol | - | - | -
R1183: methylglyoxal_degradation-4.4.1.5-GLYOXI-RXN | S-lactoyl-glutathione ⇌ glutathione + methylglyoxal | cytosol | - | - | -
R2: (S)-lactate Na+ symport | (S)-lactate_ex + Na+_ex → Na+ + (S)-lactate | cytosol | - | - | -
R770: 2-oxoglutarate Na+ symport | 2-oxoglutarate_ex + Na+_ex → Na+ + 2-oxoglutarate | cytosol | - | - | -
R803: D-ribitol Na+ symport | D-ribitol_ex + Na+_ex → Na+ + D-ribitol | cytosol | - | - | -
R1015: degradation of sugar alcohols-1.1.1.56-RIBITOL-2-DEHYDROGENASE-RXN | NAD+ + D-ribitol → D-ribulose + NADH + H+ | cytosol | - | - | -
R1013: degradation of pentoses-2.7.1.47-D-RIBULOKIN-RXN | ATP + D-ribulose → ADP + H+ + D-ribulose-5-phosphate | cytosol | - | - | -
R804: D-xylitol Na+ symport | D-xylitol_ex + Na+_ex → Na+ + D-xylitol | cytosol | - | - | -
R1016: degradation of sugar alcohols-1.1.1.9-D-XYLULOSE-REDUCTASE-RXN | NAD+ + D-xylitol ⇌ D-xylulose + NADH + H+ | cytosol | - | - | -
R996: d-xylose_degradation-5.3.1.5-XYLISOM-RXN | alpha-D-xylopyranose ⇌ D-xylulose | cytosol | - | - | -
R1018: degradation of sugar alcohols-2.7.1.17-XYLULOKIN-RXN | ATP + D-xylulose → ADP + H+ + D-xylulose-5-phosphate | cytosol | - | - | -
R826: L-glutamate Na+ symport | L-glutamate_ex + Na+_ex → Na+ + L-glutamate | cytosol | - | - | -
R846: PHB Na+ symport | PHB_ex + Na+_ex → Na+ + PHB | cytosol | - | - | -
R34: -boundary-PHB_trans | PHB_ex ⇌ PHB | cytosol | - | - | -
R1255: polyhydroxybutyrate_degradation-3.1.1.75-3.1.1.75-RXN | PHB + H2O → (R)-3-hydroxybutanoate | cytosol | - | - | -
R850: acetate Na+ symport | acetate_ex + Na+_ex → Na+ + acetate | cytosol | - | - | -
R891: alpha-D-glucose Na+ symport | alpha-D-glucose_ex + Na+_ex → Na+ + alpha-D-glucose | cytosol | - | - | -
R552: -no_pathway-3.2.1.--RXN0-5395 | nigerose + H2O ⇌ 2 alpha-D-glucose | cytosol | - | - | -
R814: Entner Doudoroff pathway-ALDOSE-1-EPIMERASE-RXN-spontaneous | alpha-D-glucose ⇌ beta-D-glucose | cytosol | - | - | -
R690: -no_pathway-5.3.1.5-GLUCISOM-RXN | beta-D-glucose ⇌ beta-D-fructofuranose | cytosol | - | - | -
R196: -no_pathway-1.1.1.67-MANNITOL-2-DEHYDROGENASE-RXN | D-mannitol + NAD+ ⇌ beta-D-fructofuranose + NADH + H+ | cytosol | - | - | -
R1164: metabolism of disaccharids-2.7.1.4-FRUCTOKINASE-RXN | ATP + beta-D-fructofuranose → ADP + D-fructose-6-phosphate + H+ | cytosol | - | - | -
R1082: glycogen_metabolism-2.7.1.2-GLUCOKIN-RXN | ATP + beta-D-glucose → ADP + beta-D-glucose-6-phosphate + H+ | cytosol | - | - | -
R1210: pentose phosphate pathway-1.1.1.49-GLU6PDEHYDROG-RXN | beta-D-glucose-6-phosphate + NADP+ ⇌ 6-phospho-D-glucono-1,5-lactone + NADPH + H+ | cytosol | - | - | -
R1212: pentose phosphate pathway-3.1.1.31-6PGLUCONOLACT-RXN | 6-phospho-D-glucono-1,5-lactone + H2O → 6-phospho-D-gluconate + H+ | cytosol | - | - | -
R813: Entner Doudoroff pathway-4.2.1.12-PGLUCONDEHYDRAT-RXN | 6-phospho-D-gluconate → 2-dehydro-3-deoxy-D-gluconate-6-phosphate + H2O | cytosol | - | - | -
R812: Entner Doudoroff pathway-4.1.2.14-KDPGALDOL-RXN | 2-dehydro-3-deoxy-D-gluconate-6-phosphate → D-glyceraldehyde-3-phosphate + pyruvate | cytosol | - | - | -
R1213: pentose phosphate pathway-GLUCOSE-6-PHOSPHATE-1-EPIMERASE-RXN-spontaneous | alpha-D-glucose_6-phosphate ⇌ beta-D-glucose-6-phosphate | cytosol | - | - | -
R1162: melibiose_degradation-3.2.1.22-ALPHAGALACTOSID-RXN | melibiose + H2O ⇌ alpha-D-galactose + beta-D-glucose | cytosol | - | - | -
R688: -no_pathway-5.1.3.3-ALDOSE1EPIM-RXN | beta-D-galactose ⇌ alpha-D-galactose | cytosol | - | - | -
R892: alpha-D-xylopyranose Na+ symport | alpha-D-xylopyranose_ex + Na+_ex → Na+ + alpha-D-xylopyranose | cytosol | - | - | -
R893: alpha-L-rhamnose Na+ symport | alpha-L-rhamnose_ex + Na+_ex → Na+ + alpha-L-rhamnose | cytosol | - | - | -
R1009: degradation of hexoses-5.3.1.14-RHAMNISOM-RXN | alpha-L-rhamnose ⇌ L-rhamnulose | cytosol | - | - | -
R1006: degradation of hexoses-2.7.1.5-RHAMNULOKIN-RXN | ATP + L-rhamnulose → ADP + H+ + L-rhamnulose-1-phosphate | cytosol | - | - | -
R894: alpha-maltose Na+ symport | alpha-maltose_ex + Na+_ex → Na+ + alpha-maltose | cytosol | - | - | -
R512: -no_pathway-2.7.1.--RXN-12960 | alpha-maltose + ATP → ADP + maltose-1-phosphate + H+ | cytosol | - | - | -
R1357: starch_degradation-3.2.1.20-RXN-2141 | alpha-maltose + H2O → 2 alpha-D-glucose | cytosol | - | - | -
R924: beta-D-fructofuranose Na+ symport | beta-D-fructofuranose_ex + Na+_ex → Na+ + beta-D-fructofuranose | cytosol | - | - | -
R925: beta-D-glucose Na+ symport | beta-D-glucose_ex + Na+_ex → Na+ + beta-D-glucose | cytosol | - | - | -
R926: beta-D-ribofuranose Na+ symport | beta-D-ribofuranose_ex + Na+_ex → Na+ + beta-D-ribofuranose | cytosol | - | - | -
R953: citrate Na+ symport | citrate_ex + Na+_ex → Na+ + citrate | cytosol | - | - | -
R630: -no_pathway-4.1.3.6-CITLY-RXN | citrate → acetate + oxaloacetate | cytosol | - | - | -
R963: citric acid cycle-4.2.1.3-ACONITATEDEHYDR-RXN | citrate ⇌ cis-aconitate + H2O | cytosol | - | - | -
R964: citric acid cycle-4.2.1.3-ACONITATEHYDR-RXN | cis-aconitate + H2O ⇌ D-threo-isocitrate | cytosol | - | - | -
R954: citric acid cycle-1.1.1.42-ISOCITDEH-RXN | NADP+ + D-threo-isocitrate → 2-oxoglutarate + CO2 + NADPH | cytosol | - | - | -
R1024: dimethylsulfoniopropionate Na+ symport | dimethylsulfoniopropionate_ex + Na+_ex → Na+ + dimethylsulfoniopropionate | cytosol | - | - | -
R680: -no_pathway-4.4.1.3-DIMETHYLPROPIOTHETIN-DETHIOMETHYLASE-RXN | dimethylsulfoniopropionate → acrylate + dimethyl_sulfide + H+ | cytosol | - | - | -
R1028: ethanol Na+ symport | ethanol_ex + Na+_ex → Na+ + ethanol | cytosol | - | - | -
R1056: fumarate Na+ symport | fumarate_ex + Na+_ex → Na+ + fumarate | cytosol | - | - | -
R1072: glycerol Na+ symport | glycerol_ex + Na+_ex → Na+ + glycerol | cytosol | - | - | -
R507: -no_pathway-2.7.1.--RXN-11710 | ATP + glycerol → ADP + glycerol_2-phosphate + H+ | cytosol | - | - | -
R725: -no_pathway-GlpF-TRANS-RXN-131 | glycerol_ex ⇌ glycerol | cytosol | - | - | -
R1019: degradation of sugar alcohols-2.7.1.30-GLYCEROL-KIN-RXN | ATP + glycerol → ADP + sn-glycerol-3-phosphate + H+ | cytosol | - | - | -
R458: -no_pathway-2.4.1.213-2.4.1.213-RXN | ADP-alpha-D-glucose + sn-glycerol-3-phosphate ⇌ 2-(beta-D-glucosyl)-sn-glycerol-3-phosphate + ADP + H+ | cytosol | - | - | -
R1240: phospholipid biosynthesis I-2.3.1.15-RXN-1381 | sn-glycerol-3-phosphate + |Cis-vaccenoyl-ACPs| → 1-cis-vaccenoyl-3-phosphate + ACP | cytosol | - | - | -
R1241: phospholipid biosynthesis I-2.3.1.51-1-ACYLGLYCEROL-3-P-ACYLTRANSFER-RXN | 1-cis-vaccenoyl-3-phosphate + |Cis-vaccenoyl-ACPs| → 1,2-di-cis-vaccenoyl-3-phosphate + ACP | cytosol | - | - | -
R1085: glycolate Na+ symport | glycolate_ex + Na+_ex → Na+ + glycolate | cytosol | - | - | -
R1092: glyoxylate Na+ symport | glyoxylate_ex + Na+_ex → Na+ + glyoxylate | cytosol | - | - | -
R1186: myo-inositol Na+ symport | myo-inositol_ex + Na+_ex → Na+ + myo-inositol | cytosol | - | - | -
R463: -no_pathway-2.4.2.--RXN-8433 | galactinol + melibiose ⇌ manninotriose + myo-inositol | cytosol | - | - | -
R543: -no_pathway-3.1.3.25-RXN-10953 | 1D-myo-inositol_(5)-monophosphate + H2O ⇌ myo-inositol + phosphate | cytosol | - | - | -
R544: -no_pathway-3.1.3.25-RXN-10954 | 1D-myo-inositol_(6)-monophosphate + H2O ⇌ myo-inositol + phosphate | cytosol | - | - | -
R1187: myo-inositol_biosynthesis-1.1.1.18-MYO-INOSITOL-2-DEHYDROGENASE-RXN | myo-inositol + NAD+ → 2-keto-myo-inositol + NADH + H+ | cytosol | - | - | -
R1192: myo-inositol_degradation-4.2.1.44-MYO-INOSOSE-2-DEHYDRATASE-RXN | 2-keto-myo-inositol → D-2,3-diketo-4-deoxy-epi-inositol + H2O | cytosol | - | - | -
R1190: myo-inositol_degradation-3.7.1.--R503-RXN | D-2,3-diketo-4-deoxy-epi-inositol + H2O → 5-dehydro-2-deoxy-D-gluconate + H+ | cytosol | - | - | -
R1189: myo-inositol_degradation-2.7.1.92-5-DEHYDRO-2-DEOXYGLUCONOKINASE-RXN | ATP + 5-dehydro-2-deoxy-D-gluconate → ADP + 5-dehydro-2-deoxy-D-gluconate_6-phosphate + H+ | cytosol | - | - | -
R1191: myo-inositol_degradation-4.1.2.29-4.1.2.29-RXN | 5-dehydro-2-deoxy-D-gluconate_6-phosphate → dihydroxyacetone_phosphate + malonate_semialdehyde | cytosol | - | - | -
R1265: propionate Na+ symport | propionate_ex + Na+_ex → Na+ + propionate | cytosol | - | - | -
R1405: threonine_metabolism-2.7.2.1-RXN-7958 | ATP + propionate → ADP + propionyl-P | cytosol | - | - | -
R1341: pyruvate Na+ symport | pyruvate_ex + Na+_ex → Na+ + pyruvate | cytosol | - | - | -
R1358: succinate Na+ symport | succinate_ex + Na+_ex → Na+ + succinate | cytosol | - | - | -
R745: -no_pathway-RXN-12876-spontaneous | L-ascorbate + 2 |Cytochromes-C-Oxidized| → H+ + L-dehydro-ascorbate + 2 |Cytochromes-C-Reduced| | cytosol | - | - | -
R150: -no_pathway-1.1.1.100-RXN-9514 | NADPH + H+ + |Acetoacetyl-ACPs| → NADP+ + |Beta-3-hydroxybutyryl-ACPs| | cytosol | - | - | -
R652: -no_pathway-4.2.1.58-4.2.1.58-RXN | |Beta-3-hydroxybutyryl-ACPs| → H2O + |Crotonyl-ACPs| | cytosol | - | - | -
R285: -no_pathway-1.3.1.9-RXN-9657 | NADH + H+ + |Crotonyl-ACPs| → NAD+ + |Butanoyl-ACPs| | cytosol | - | - | -
R431: -no_pathway-2.3.1.41-RXN-9516 | MALONYL-ACP + |Butanoyl-ACPs| → ACP + CO2 + |3-oxo-hexanoyl-ACPs| | cytosol | - | - | -
R151: -no_pathway-1.1.1.100-RXN-9518 | NADP+ + |R-3-hydroxyhexanoyl-ACPs| ⇌ NADPH + H+ + |3-oxo-hexanoyl-ACPs| | cytosol | - | - | -
R89: -multiple_pathways-1.1.1.35-RXN-11662 | NAD+ + (S)-3-hydroxybutanoyl-CoA ⇌ acetoacetyl-CoA + NADH + H+ | cytosol | - | - | -
R91: -multiple_pathways-1.1.1.36-RXN-5901 | (R)-3-hydroxybutanoyl-CoA + NADP+ ⇌ acetoacetyl-CoA + NADPH + H+ | cytosol | - | - | -
R187: -no_pathway-1.1.1.157-3-HYDROXYBUTYRYL-COA-DEHYDROGENASE-RXN | NADP+ + (S)-3-hydroxybutanoyl-CoA ⇌ acetoacetyl-CoA + NADPH + H+ | cytosol | - | - | -
R194: -no_pathway-1.1.1.36-BHBDCLOS-RXN | (R)-3-hydroxybutanoyl-CoA + NAD+ ⇌ acetoacetyl-CoA + NADH + H+ | cytosol | - | - | -
R687: -no_pathway-5.1.2.3-5.1.2.3-RXN | (S)-3-hydroxybutanoyl-CoA ⇌ (R)-3-hydroxybutanoyl-CoA | cytosol | - | - | -
R1254: polyhydroxybutyrate_biosynthesis-PhbC-RXN1-42 | (R)-3-hydroxybutanoyl-CoA → PHB + coenzyme_A | cytosol | - | - | -
R793: CO2 fixation in Crenarchaeota-4.2.1.--RXN-11667 | (S)-3-hydroxybutanoyl-CoA ⇌ crotonyl-CoA + H2O | cytosol | - | - | -
R794: CO2 fixation in Crenarchaeota-4.2.1.--RXN-12566 | (S)-3-hydroxybutanoyl-CoA → crotonyl-CoA + H2O | cytosol | - | - | -
R302: -no pathway-1.5.1.12-RXN-11632 NADP | (S)-1-pyrroline-5-carboxylate + 2 H2O + NADP+ → L-glutamate + H+ + NADPH | cytosol | - | - | -
R1260: proline_metabolism-1.5.1.12-PYRROLINECARBDEHYDROG-RXN | (S)-1-pyrroline-5-carboxylate + NAD+ + 2 H2O → L-glutamate + NADH + H+ | cytosol | - | - | -